Signal attenuation
Signed pathway graph from Reactome. Organism: Homo sapiens.

Crk:IRS-P is a complex of ATP, Crk:SOS:IRS-P
GRB2:IRS-P is a complex of GRB2:SOS:IRS-P, ATP
ADP is released or formed from GRB2:SOS:IRS-P, Crk:SOS:IRS-P, ATP, GRB2:SOS:Phospho-SHC
GRB2:SHC-P is a complex of MAPK3, ATP, GRB2:SOS:Phospho-SHC
SOS1 is released or formed from MAPK3, GRB2:SOS:IRS-P, Crk:SOS:IRS-P, ATP, GRB2:SOS:Phospho-SHC
phospho-IRS activates or gives rise to (+) IRS; phosphate
SHC1 activates or gives rise to (+) SHC1; phosphate
GRB10:INSR is a complex of GRB10, activated insulin receptor

Genes (7): GRB10, GRB2, IARS1, INSR, MAPK3, SHC1, SOS1